(3R)-linalool biosynthesis (MetaCyc pathway; reactions matched in BKMS-react)

- dimethylallyltranstransferase (EC 2.5.1.1) [Homo sapiens FDPS, GGPS1; Mus musculus Fdps, Ggps1; Saccharomyces cerevisiae S288C ERG20, BTS1; Arabidopsis thaliana FPS1, FPS2, GGPPS1, GGPPS2, GGPP3, GGPP4, GGPP6, At2g18620, At3g14510, GGPPS9, At3g20160, At3g29430]; (2E,6E)-farnesyl diphosphate synthase (EC 2.5.1.10) [Homo sapiens FDPS, GGPS1; Mus musculus Fdps, Ggps1; Saccharomyces cerevisiae S288C ERG20, BTS1; Escherichia coli K-12 ispA; Arabidopsis thaliana FPS1, FPS2, GGPPS1, GGPPS2, GGPP3, GGPP4, GGPP6, At2g18620, At3g14510, GGPPS9, At3g20160, At3g29430; Bacillus subtilis subsp. subtilis str. 168 ispA]; geranylgeranyl diphosphate synthase (EC 2.5.1.29) [Homo sapiens GGPS1; Mus musculus Ggps1; Saccharomyces cerevisiae S288C BTS1; Arabidopsis thaliana GGPPS1, GGPPS2, GGPP3, GGPP4, GGPP6, At2g18620, At3g14510, GGPPS9, At3g20160, At3g29430, At3g32040, SPS1]; chrysanthemyl diphosphate synthase (EC 2.5.1.67); lavandulyl diphosphate synthase (EC 2.5.1.69): dimethylallyl diphosphate + isopentenyl diphosphate = diphosphate + geranyl diphosphate
   note: natural substrates
   ids: KEGG R01658; MetaCyc GPPSYN-RXN; SABIO-RK 1793; BRENDA BR47563
- S-linalool synthase (EC 4.2.3.25) [Arabidopsis thaliana TPS14]; R-linalool synthase (EC 4.2.3.26); no enzyme assigned: geranyl diphosphate + H2O = (3R)-linalool + diphosphate
   note: natural substrates
   ids: KEGG R07632; MetaCyc 4.2.3.26-RXN; SABIO-RK 15499,15977; BRENDA BR48698,BS398886
Gene names in square brackets are Swiss-Prot proteins with that EC number.